Exchange in Escherichia coli 55989
Subsystem of iEC55989_1330, a genome-scale metabolic model of Escherichia coli 55989. It holds 4 reactions and 5 genes.

- O-Acetyl-L-serine + Thiosulfate -> Acetate + S-Sulfo-L-cysteine in the cytosol. O-acetyl-L-serine sulfhydrylase (EC 2.5.1.47), encoded by cysM [EC55989_2710].
- 2 Reduced glutathione + Hydrogen peroxide -> Oxidized glutathione + 2 H2O in the cytosol. Glutathione peridoxase (EC 1.11.1.9), encoded by btuE [EC55989_1878].
- Agmatine [periplasm] + Putrescine [cytosol] <-> Agmatine [cytosol] + Putrescine [periplasm]. Agmatine/putrescine antiporter (periplasm), encoded by pheP [EC55989_0567].
- 2 GTP -> Cyclic diguanosine monophosphate + 2 Diphosphate in the cytosol. Diguanylate cyclase, encoded by lsrD [EC55989_1648] or lsrC [EC55989_1647].

Genes: cysM, btuE, pheP, lsrD, lsrC